Left side:
- N(omega),N(omega)-dimethyl-L-arginyl-[protein]: GENERIC:11991; reactive part N(omega),N(omega)-dimethyl-L-arginine residue (CHEBI:61897)
- 2-oxoglutarate [2-oxoglutarate(2−)]: CHEBI:16810; formula C5H4O5, charge -2; SMILES O=C([O-])CCC(=O)C(=O)[O-]
- O2 [dioxygen]: CHEBI:15379; formula O2, charge 0; SMILES O=O
Right side:
- N(omega)-methyl-L-arginyl-[protein]: GENERIC:11990; reactive part N(omega)-methyl-L-arginine residue (CHEBI:65280)
- formaldehyde: CHEBI:16842; formula CH2O, charge 0; SMILES C=O
- succinate [succinate(2−)]: CHEBI:30031; formula C4H4O4, charge -2; SMILES O=C([O-])CCC(=O)[O-]
- CO2 [carbon dioxide]: CHEBI:16526; formula CO2, charge 0; SMILES O=C=O
Reaction SMILES (left to right): *N[C@@H](CCCNC(=[NH2+])N(C)C)C(*)=O.O=C([O-])CCC(=O)C(=O)[O-].O=O>>*N[C@@H](CCCNC(=[NH2+])NC)C(*)=O.[H]C([H])=O.O=C([O-])CCC(=O)[O-].O=C=O
Status: approved, chemically balanced.

Enzymes curated in Swiss-Prot (2 proteins, 1 organisms):
- Arabidopsis thaliana (Mouse-ear cress): JMJ22, Arginine-specific demethylase JMJ22 (Q67XX3; physiological direction left-to-right; experimental; PMID:22483719); JMJ20, Arginine-specific demethylase JMJ20 (Q67ZB6; physiological direction left-to-right; experimental; PMID:22483719)

Literature: PMID:24498420, PMID:17947579, PMID:24360279

These participants make up RHEA:58352: N(omega),N(omega)-dimethyl-L-arginyl-[protein] + 2-oxoglutarate + O2 = N(omega)-methyl-L-arginyl-[protein] + formaldehyde + succinate + CO2
Comment: RHEA:58352 part of RHEA:58468
